Reaction: L-Arabino-1,5-lactone + H(+) + NADPH = NADP(+) + aldehydo-L-arabinose
Mass and charge balanced.
Compounds:
- L-Arabino-1,5-lactone (MNXM12050; chebi:6177), C5H8O5, charge 0, SMILES O=C1OC[C@H](O)[C@H](O)[C@H]1O
- H(+) (MNXM1; mnx:PROTON), H, charge 1, SMILES [H+]
- NADPH (MNXM738702; chebi:57783), C21H26N7O17P3, charge -4, SMILES NC(=O)C1=CN([C@@H]2O[C@H](COP(=O)([O-])OP(=O)([O-])OC[C@H]3O[C@@H](N4C=NC5=C4N=CN=C5N)[C@H](OP(=O)([O-])[O-])[C@@H]3O)[C@@H](O)[C@H]2O)C=CC1
- NADP(+) (MNXM5; chebi:58349), C21H25N7O17P3, charge -3, SMILES NC(=O)C1=CC=C[N+]([C@@H]2O[C@H](COP(=O)([O-])OP(=O)([O-])OC[C@H]3O[C@@H](N4C=NC5=C4N=CN=C5N)[C@H](OP(=O)([O-])[O-])[C@@H]3O)[C@@H](O)[C@H]2O)=C1
- aldehydo-L-arabinose (MNXM734859; chebi:6182), C5H10O5, charge 0, SMILES O=C[C@H](O)[C@@H](O)[C@@H](O)CO

The same reaction in each source database:
- SABIO-RK: NADP+ + L-Arabinose = H+ + NADPH + L-Arabino-1,5-lactone

Names: D-xylose 1-dehydrogenase (NADP(+), D-xylono-1,5-lactone-forming); trans-1,2-dihydrobenzene-1,2-diol dehydrogenase
EC numbers: 1.1.1.179 (D-xylose 1-dehydrogenase (NADP(+), D-xylono-1,5-lactone-forming)); 1.3.1.20 (trans-1,2-dihydrobenzene-1,2-diol dehydrogenase)
Source identifiers: SABIO-RK 11181
MetaNetX MNXR130295
